CXCL1 (chemokine (C-X-C motif) ligand 1 (melanoma growth stimulating activity, alpha))
Signalling relations curated in SPIKE. Organism: Homo sapiens.

Upstream: NFkB activates (+) CXCL1 by transcription regulation [Dhawan P 2002, PMID 12101257]
Interacts with: CXCR2 (IP) [PMID 16189514]; CXCR1 (IP) [PMID 16189514]